Pathway: D-alanine degradation
Organism: Salmonella choleraesuis (strain SC-B67)

Class: Amino-acid degradation

Sub-pathway: NH(3) and pyruvate from D-alanine
Step 1 of 1: D-amino acid dehydrogenase, gene dadA (SCH_1796), UniProt Q57NK9, EC 1.4.99.-
  a D-alpha-amino acid + A + H2O = a 2-oxocarboxylate + AH2 + NH4(+) [RHEA:18125]
  Cofactors: FAD
  Function: Oxidative deamination of D-amino acids.
